Defa31 (MGI:MGI:102509)
GO-CAM causal activity model. Organism: Mus musculus.

Annotated activities:
- Defa31 has identical protein binding; input Defa31; occurs in intestine [physical interaction: PMID 15235601]
- Defa31 acts causally upstream of or within defense response to bacterium [direct assay: PMID 15235601]
- Defa31 has protein binding; input Defa-rs4; occurs in intestine [physical interaction: PMID 15235601]